L-arginine biosynthesis in Nitrosococcus oceani (strain ATCC 19707 / BCRC 17464 / JCM 30415 / NCIMB 11848 / C-107)

Class: Amino-acid biosynthesis

Sub-pathway: L-arginine from L-ornithine and carbamoyl phosphate
Step 1 of 3: Ornithine carbamoyltransferase, gene argF (Noc_2430), UniProt Q3J8G0, EC 2.1.3.3
  carbamoyl phosphate + L-ornithine = L-citrulline + phosphate + H(+) [RHEA:19513]
  Location: Cytoplasm
  Function: Reversibly catalyzes the transfer of the carbamoyl group from carbamoyl phosphate (CP) to the N(epsilon) atom of ornithine (ORN) to produce L-citrulline.
  Evidence for the pathway: by sequence model
Step 2 of 3: Argininosuccinate synthase, gene argG (Noc_2108), UniProt Q3J9C8, EC 6.3.4.5
  L-citrulline + L-aspartate + ATP = 2-(N(omega)-L-arginino)succinate + AMP + diphosphate + H(+) [RHEA:10932]
  Location: Cytoplasm
  Evidence for the pathway: by sequence model
Step 3 of 3: Argininosuccinate lyase, gene argH (Noc_0501), UniProt Q3JDS2, EC 4.3.2.1
  2-(N(omega)-L-arginino)succinate = fumarate + L-arginine [RHEA:24020]
  Location: Cytoplasm
  Evidence for the pathway: by sequence model

Sub-pathway: L-ornithine and N-acetyl-L-glutamate from L-glutamate and N(2)-acetyl-L-ornithine (cyclic)
Step 1 of 1: Arginine biosynthesis bifunctional protein ArgJ, gene argJ (Noc_2850), UniProt Q3J7A0, EC 2.3.1.35, 2.3.1.1
  N(2)-acetyl-L-ornithine + L-glutamate = N-acetyl-L-glutamate + L-ornithine [RHEA:15349]
  L-glutamate + acetyl-CoA = N-acetyl-L-glutamate + CoA + H(+) [RHEA:24292]
  Location: Cytoplasm
  Evidence for the pathway: by sequence model

Sub-pathway: N(2)-acetyl-L-ornithine from L-glutamate
Step 1 of 4: Arginine biosynthesis bifunctional protein ArgJ, gene argJ (Noc_2850), UniProt Q3J7A0, EC 2.3.1.35, 2.3.1.1
  N(2)-acetyl-L-ornithine + L-glutamate = N-acetyl-L-glutamate + L-ornithine [RHEA:15349]
  L-glutamate + acetyl-CoA = N-acetyl-L-glutamate + CoA + H(+) [RHEA:24292]
  Location: Cytoplasm
  Function: Catalyzes two activities which are involved in the cyclic version of arginine biosynthesis: the synthesis of N-acetylglutamate from glutamate and acetyl-CoA as the acetyl donor, and of ornithine by transacetylation between N(2)-acetylornithine and glutamate.
  Evidence for the pathway: by sequence model
Step 2 of 4: Acetylglutamate kinase, gene argB (Noc_2995), UniProt Q3J6V9, EC 2.7.2.8
  N-acetyl-L-glutamate + ATP = N-acetyl-L-glutamyl 5-phosphate + ADP [RHEA:14629]
  Location: Cytoplasm
  Evidence for the pathway: by sequence model
Step 3 of 4: N-acetyl-gamma-glutamyl-phosphate reductase, gene argC (Noc_1047), UniProt Q3JC91, EC 1.2.1.38
  N-acetyl-L-glutamate 5-semialdehyde + phosphate + NADP(+) = N-acetyl-L-glutamyl 5-phosphate + NADPH + H(+) [RHEA:21588]
  Location: Cytoplasm
  Evidence for the pathway: by sequence model
